# (Glc)1 (LAra)1 (LRha)1
KEGG glycan G08157

Properties:
  Mass: 458.4
  Composition: (Glc)1 (LAra)1 (LRha)1

Cross-references:
  CCSD
  GlyTouCan: G05557QJ
  JCGGDB: JCGG-STR013768
